Pathway figure: Key metabolic pathways (citrate cycle pathway)  involved in the interaction between SNPs and HDFs and the key metabolites involved
Paper: Comparative study of the effects of gold and silver nanoparticles on the metabolism of human dermal fibroblasts. Yan Huang, et al. Regen Biomater. 2020 Mar;7(2):221-232. PMC7147366, F4
Possible Homo sapiens genes, matched automatically to the figure's text: SMN1

Caption: Key metabolic pathways (citrate cycle pathway) [] involved in the interaction between SNPs and HDFs and the key metabolites involved
